Text mining of the figure suggests these Homo sapiens genes: AR, LDLR, PIGR

Caption: Biosynthetic and recycling routes in MDCK cells: the new paradigm. (A and B) The early paradigm. Early studies suggested the concept that biosynthetic and recycling routes of plasma membrane (PM) proteins were totally segregated, with separate sorting centers. Studies with viral envelope glycoproteins as model PM proteins suggested the concept that the TGN was the major sorting station in the biosynthetic route. Here, apical and basolateral PM proteins were sorted into different carrier vesicles that were then targeted to and fused with the corresponding PM domains (routes A and B). Only lysosomal hydrolases (route C) and some receptors involved in immunological defense were believed to use a direct route from TGN to endosomes. Recycling PM proteins (e.g. low-density lipoprotein receptor (LDLR), TfR) are internalized into separate sets of apical and basolateral sorting endosomes (ASE and BSE), where they are segregated from soluble proteins targeted to late endosomes (LE) and the degradation (deg) pathway in lysosomes (Lys). They are then mixed in deeper common recycling endosomes (CRE), the main sorting center in the recycling route, and sorted into different recycling routes to the apical and basolateral PM (routes AR and BR1). The apical recycling route includes an intermediate compartment called the apical recycling endosome (ARE), which is also an intermediate in the apical transcytotic (AT) route of the pIgR. A fast basolateral recycling route was also described from BSE (route BR2). (C) The new paradigm. Studies in the past decade have established the existence of a variety of routes followed by newly synthesized PM proteins to the different sets of apical and basolateral endosomes. Many basolateral proteins are transported (via route B2) to CRE (e.g. VSVG, TfR in recently polarized MDCK) where they are sorted to the basolateral membrane (route BR1). Other PM proteins (e.g. LDLR, TfR in fully polarized MDCK) may bypass this compartment presumably using a direct route from TGN to PM (route B1). A route from CRE to BSE (route B3?) remains hypothetical and has been proposed for pIgR. Apical proteins can follow a route that traverses ARE (e.g. endolyn; route A2) or ASE (e.g. influenza hemagglutinin (HA); route A3).
Paper: Clathrin and AP1B: Key roles in basolateral trafficking through trans-endosomal routes. Alfonso Gonzalez, et al. FEBS Lett. ;583(23):3784-3795. PMC4286365, F1
Pathway figure: Biosynthetic and recycling routes in MDCK cells: the new paradigm
